Text mining of the figure suggests these Homo sapiens genes: ACE2, ADAM17, TNF
Text mining of the figure suggests these Mus musculus genes: Ace2, Adam17, Tnf

Caption: ADAM-17–induced shedding of ACE-2 together with the anticipated elevated levels of TNF-α as a result of SARS-CoV-2–induced activation of ADAM-17 will substantially increase the levels of Ang-II. The synergistic increase in the levels of Ang-II and TNF-α will induce the expression and activity of MMP-9 in addition to the intrinsic ability of Ang-II to induce the activation of ADAM-17. The intricate relationship between ADAM-17, MMP-9, and ACE-2 will be detrimental to the magnitude of the cytokine storm in COVID-19.
Paper: Intricate relationship between SARS-CoV-2–induced shedding and cytokine storm generation: A signaling inflammatory pathway augmenting COVID-19. Moayed Ben Moftah, et al. Health Sci Rev (Oxf). 2022 Mar;2:100011-100011. PMC8734057, SF1
Pathway figure: Intricate relationship between SARS-CoV-2–induced shedding and cytokine storm generation: A signaling inflammatory pathway augmenting COVID-19
